Left side:
- 1-O-hexadecyl-2-acetyl-sn-glycero-3-phosphocholine [2-O-acetyl-1-O-hexadecyl-sn-glycero-3-phosphocholine]: CHEBI:44811; formula C26H54NO7P, charge 0; SMILES CCCCCCCCCCCCCCCCOC[C@H](COP(=O)([O-])OCC[N+](C)(C)C)OC(C)=O
- sphing-4-enine [sphingosine(1+)]: CHEBI:57756; formula C18H38NO2, charge 1; SMILES CCCCCCCCCCCCC/C=C/[C@@H](O)[C@@H]([NH3+])CO
Right side:
- 1-O-hexadecyl-sn-glycero-3-phosphocholine [lysophosphatidylcholine O-16:0/0:0]: CHEBI:64496; formula C24H52NO6P, charge 0; SMILES CCCCCCCCCCCCCCCCOC[C@@H](O)COP(=O)([O-])OCC[N+](C)(C)C
- N-(acetyl)-sphing-4-enine [N-acetylsphingosine]: CHEBI:46979; formula C20H39NO3, charge 0; SMILES CCCCCCCCCCCCC/C=C/[C@@H](O)[C@H](CO)NC(C)=O
- H(+) [hydron]: CHEBI:15378; formula H, charge 1; SMILES [H+]
Reaction SMILES (left to right): CCCCCCCCCCCCCCCCOC[C@H](COP(=O)([O-])OCC[N+](C)(C)C)OC(C)=O.CCCCCCCCCCCCC/C=C/[C@@H](O)[C@@H]([NH3+])CO>>CCCCCCCCCCCCCCCCOC[C@@H](O)COP(=O)([O-])OCC[N+](C)(C)C.CCCCCCCCCCCCC/C=C/[C@@H](O)[C@H](CO)NC(C)=O.[H+]
Status: approved, chemically balanced.

Enzymes curated in Swiss-Prot (4 proteins, 4 organisms):
- Rattus norvegicus (Rat): Pafah2, Platelet-activating factor acetylhydrolase 2, cytoplasmic (P83006; physiological direction left-to-right; experimental; PMID:10085103)
- Bos taurus (Bovine): PAFAH2, Platelet-activating factor acetylhydrolase 2, cytoplasmic (P79106; physiological direction left-to-right; by similarity)
- Homo sapiens (Human): PAFAH2, Platelet-activating factor acetylhydrolase 2, cytoplasmic (Q99487; physiological direction left-to-right; by similarity)
- Mus musculus (Mouse): Pafah2, Platelet-activating factor acetylhydrolase 2, cytoplasmic (Q8VDG7; physiological direction left-to-right; by similarity)

Literature: PMID:10085103

These participants make up RHEA:41408: 1-O-hexadecyl-2-acetyl-sn-glycero-3-phosphocholine + sphing-4-enine = 1-O-hexadecyl-sn-glycero-3-phosphocholine + N-(acetyl)-sphing-4-enine + H(+)
